enabled by 2810429I04Rik Mmus
Organism: Mus musculus
Type: Gene Ontology causal activity model

Activities:
1. activity of 2810429I04Rik [PMID 30553885]
   is causally upstream of or within cardiac muscle cell proliferation [PMID 30553885]
2. miRNA binding, enabled by 2810429I04Rik [PMID 30553885]
3. lncRNA binding, enabled by Mir216a [PMID 30553885]

Gene products: 2810429I04Rik, Mir216a